MNXR178297: RXN-9115.c

Reaction: 1,7,8-trihydroxy-6-methoxy-2-methylanthraquinone = robustaquinone D
Not balanced or not checked.

The same reaction in each source database:
- ModelSEED rxn28433 (RXN-9115.c): 1,7-dihydroxy-6-methoxy-2-methylanthraquinone = 1,7,8-trihydroxy-6-methoxy-2-methylanthraquinone
